DUSP2
Organism: Homo sapiens
Identifier: Q05923
Protein name: Dual specificity protein phosphatase 2

Regulation collected from pathway and interaction resources:
- E2F1 (Transcription factor E2F1) activates DUSP2 [ACSN, Wang; PMID 17471234]
- MAPK1 (Mitogen-activated protein kinase 1) activates DUSP2 [HPRD, PhosphoPoint, Wang; PMID 16288922]
- MAPK14 (Mitogen-activated protein kinase 14) activates DUSP2 [HPRD, PhosphoPoint, Wang; PMID 7535770]
- MAPK4 (Mitogen-activated protein kinase 4) activates DUSP2 [SIGNOR; PMID 28252035]
- Signalling regulators without a cited paper, each activates DUSP2: ADCYAP1, C1QL1, CDA, CGA, CRH, GCG, GIP, GPHB5, LCT, MZB1, NPPA, POMC, VIP, ZGLP1 [KEGG]; MAPK3, MAPK8 [Wang]
- FOXP3 (Forkhead box protein P3) regulates transcription of DUSP2 [HTRIdb; PMID 20554955]
- hsa-miR-122a;hsa-miR-122 targets the mRNA of DUSP2 [miRTarBase; PMID 19296470]
- hsa-miR-20;hsa-miR-20a targets the mRNA of DUSP2 [miRTarBase; PMID 22648654]
- hsa-miR-29b targets the mRNA of DUSP2 [miRTarBase; PMID 23478036]
- hsa-miR-93-3p targets the mRNA of DUSP2 [miRTarBase; PMID 33660100]
- Small molecules without a cited paper, each acts on DUSP2: 216239, 5291, 644241 [CancerDrugsDB]

Intercellular roles and location: intracellular
SignaLink pathways: Receptor tyrosine kinase